eicosatrienoyl-2-enoyl [acp] (cpd28509) in ModelSEED biochemistry

Synonyms: linolenoyl-2-enoyl-acp

MetaCyc linolenoyl-2-enoyl-acp

Formed in:
- 3-hydroxy-eicosatrienoyl [acp] <=> H2O + eicosatrienoyl-2-enoyl [acp] (rxn23304, EC 4.2.1.-)
Consumed in:
- NADH + H+ + eicosatrienoyl-2-enoyl [acp] <=> NAD + EICOSATRIENOYL-ACP (rxn23300, EC 1.3.1.-)